Caveolar macromolecular signaling complex
Mus musculus, CORUM

Anti-Ca(v)1.2 used for coimmunoprecipitation. The authors didn't differentiate between the different types of adenylate cyclases, Adcy8 was chosen due to its molecular weight, complex isolated from ventricular myocytes.

Functions: G-protein coupled receptor signaling pathway; striated muscle contraction; plasma membrane
Cell line: heart muscle
Purification: anti bait coimmunoprecipitation
Reference: PMID 16648270

Subunits (7):
- Adcy8 (adenylate cyclase 8): Adenylate cyclase type 8
- Adrb2 (adrenergic receptor, beta 2): Beta-2 adrenergic receptor
- Cacna1c (calcium channel, voltage-dependent, L type, alpha 1C subunit): Voltage-dependent L-type calcium channel subunit alpha-1C
- Cav3 (caveolin 3): Caveolin-3
- Gnas (GNAS complex locus): Guanine nucleotide-binding protein G
- Ppp2r1a (protein phosphatase 2, regulatory subunit A, alpha): Serine/threonine-protein phosphatase 2A 65 kDa regulatory subunit A alpha isoform
- Prkar2b (protein kinase, cAMP dependent regulatory, type II beta): cAMP-dependent protein kinase type II-beta regulatory subunit
